Reaction: Maltose + CTP + H2O <-> Maltose + CDP + Phosphate (SABIO-RK)

Thermococcus litoralis: maltose-transporting ATPase (EC 7.5.2.1), malK (Q9YGA6). Source: Molecular and biochemical analysis of MalK, the ATP-hydrolyzing subunit of the trehalose/maltose transport system of the hyperthermophilic archaeon Thermococcus litoralis (PMID 10400644).
  CTP + Maltose + H2O => Phosphate + CDP + Maltose; rate law Michaelis-Menten; recombinant; pH 7.5, 80 °C; concentration(unknown compound) 0.02 mg/ml, Km(CTP) 0.00087 M, concentration(CTP) 0.00025 to 0.001 M, Vmax 5.333e-06 mol s^-1 g^-1